RHEA:23592: D/L-glyceraldehyde reductase

Enzyme classification: EC 1.1.1.372, D/L-glyceraldehyde reductase; EC 1.1.1.72, glycerol dehydrogenase (NADP(+))
Equation: glycerol + NADP(+) = D-glyceraldehyde + NADPH + H(+)
Left side:
- glycerol: CHEBI:17754; formula C3H8O3, charge 0; SMILES OCC(O)CO
- NADP(+) [NADP(3−)]: CHEBI:58349; formula C21H25N7O17P3, charge -3; SMILES NC(=O)c1ccc[n+]([C@@H]2O[C@H](COP(=O)([O-])OP(=O)([O-])OC[C@H]3O[C@@H](n4cnc5c(N)ncnc54)[C@H](OP(=O)([O-])[O-])[C@@H]3O)[C@@H](O)[C@H]2O)c1
Right side:
- D-glyceraldehyde: CHEBI:17378; formula C3H6O3, charge 0; SMILES O=C[C@H](O)CO
- NADPH [NADPH(4−)]: CHEBI:57783; formula C21H26N7O17P3, charge -4; SMILES NC(=O)C1=CN([C@@H]2O[C@H](COP(=O)([O-])OP(=O)([O-])OC[C@H]3O[C@@H](n4cnc5c(N)ncnc54)[C@H](OP(=O)([O-])[O-])[C@@H]3O)[C@@H](O)[C@H]2O)C=CC1
- H(+) [hydron]: CHEBI:15378; formula H, charge 1; SMILES [H+]
Reaction SMILES (left to right): OCC(O)CO.NC(=O)C1=CC=C[N+]([C@@H]2O[C@H](COP(=O)([O-])OP(=O)([O-])OC[C@H]3O[C@@H](N4C=NC5=C4N=CN=C5N)[C@H](OP(=O)([O-])[O-])[C@@H]3O)[C@@H](O)[C@H]2O)=C1>>[H]C(=O)[C@H](O)CO.NC(=O)C1=CN([C@@H]2O[C@H](COP(=O)([O-])OP(=O)([O-])OC[C@H]3O[C@@H](N4C=NC5=C4N=CN=C5N)[C@H](OP(=O)([O-])[O-])[C@@H]3O)[C@@H](O)[C@H]2O)C=CC1.[H+]
Status: approved, chemically balanced.
Gene Ontology function: GO:0047956 glycerol dehydrogenase (NADP+) activity
Cross-references: MetaCyc GLYCEROL-DEHYDROGENASE-NADP%2b-RXN; KEGG R01041
Specific form of: an alditol + NADP(+) = an aldose + NADPH + H(+) (RHEA:12789)

Enzymes curated in Swiss-Prot (16 proteins, 11 organisms):
- Homo sapiens (Human): AKR1A1, Aldo-keto reductase family 1 member A1 (P14550; experimental; PMID:10510318, PMID:30538128); AKR1B1, Aldo-keto reductase family 1 member B1 (P15121; experimental; PMID:10510318, PMID:12732097, PMID:1332968, PMID:1936586, PMID:21329680, PMID:4402695, PMID:8245005)
- Mus musculus (Mouse): Akr1b1, Aldo-keto reductase family 1 member B1 (P45376; by similarity); Akr1a1, Aldo-keto reductase family 1 member A1 (Q9JII6; experimental; PMID:22820017)
- Rattus norvegicus (Rat): Akr1b1, Aldo-keto reductase family 1 member B1 (P07943; by similarity); Akr1a1, Aldo-keto reductase family 1 member A1 (P51635; experimental; PMID:22820017)
- Sus scrofa (Pig): AKR1A1, Aldo-keto reductase family 1 member A1 (P50578; experimental; PMID:12732097); AKR1B1, Aldo-keto reductase family 1 member B1 (P80276; by similarity)
- Trichoderma reesei (Filamentous fungus) (Hypocrea jecorina): gld1, D/L-glyceraldehyde reductase (Q0GYU5; experimental; PMID:16930134)
- Aspergillus niger: NADP(+)-dependent glycerol dehydrogenase (P55804)
- Bos taurus (Bovine): AKR1B1, Aldo-keto reductase family 1 member B1 (P16116; by similarity); AKR1A1, Aldo-keto reductase family 1 member A1 (Q3ZCJ2; by similarity)
- Cricetulus griseus (Chinese hamster) (Cricetulus barabensis griseus): AKR1A1, Aldo-keto reductase family 1 member A1 (O70473; by similarity)
- Drosophila melanogaster (Fruit fly): Ar1, Aldo-keto reductase 1B (M9PF61; by similarity)
- Oryctolagus cuniculus (Rabbit): AKR1B1, Aldo-keto reductase family 1 member B1 (P15122; by similarity)
- Pongo abelii (Sumatran orangutan) (Pongo pygmaeus abelii): AKR1A1, Aldo-keto reductase family 1 member A1 (Q5R5D5; by similarity)

Literature: PMID:16930134, PMID:12732097, PMID:19579248, PMID:22820017, PMID:4402695
